L-glutamate degradation IV

Organism: Arabidopsis thaliana
Source: AraCyc PMN 17

Reactions in order:
1. L-glutamate + H+ => 4-aminobutanoate + CO2 (EC 4.1.1.15; GLUTDECARBOX-RXN)
   enzyme: glutamate decarboxylase, encoded by AT5G17330; evidence: PMID 9700069, 15604684. Note: Two functional isoforms of glutamate decarboxylase (GAD) have been characterized in Arabidopsis. The expression of GAD1 is root-specific, whereas the expression of GAD2 was detected in roots, leaves, flowers and inflorescent stems.
   enzyme: glutamate decarboxylase, encoded by AT3G17760, AT2G02000, AT3G17720, AT2G02010
   enzyme: glutamate decarboxylase, encoded by AT1G65960; evidence: PMID 9700069. Note: Two functional isoforms of glutamate decarboxylase (GAD) have been characterized in Arabidopsis. The expression of GAD1 is root-specific, whereas the expression of GAD2 was detected in roots, leaves, flowers and inflorescent stems.
2. 4-aminobutanoate + 2-oxoglutarate <=> succinate semialdehyde + L-glutamate (EC 2.6.1.19; GABATRANSAM-RXN)
   enzyme: Gamma-aminobutyrate transaminase POP2, mitochondrial, encoded by POP2 (AT3G22200.2)
3. H+ + NADPH + succinate semialdehyde => NADP+ + 4-hydroxybutanoate (EC 1.1.1; RXN-11002)
   enzyme: enzyme, encoded by AT3G25530, AT2G04137, AT5G63620
4. 4-aminobutanoate + pyruvate => succinate semialdehyde + L-alanine (EC 2.6.1.96; RXN-6902)
   enzyme: 4-aminobutyrate:pyruvate transaminase, encoded by POP2 (AT3G22200.2)
   follows step 1
5. succinate semialdehyde + H2O + NAD+ => succinate + NADH + 2 H+ (EC 1.2.1.24; SUCCINATE-SEMIALDEHYDE-DEHYDROGENASE-RXN)
   enzyme: succinic semialdehyde dehydrogenase, encoded by AT1G79440.1; inhibited by AMP (competitive), ATP (noncompetitive), ADP, NADH (competitive)
   follows step 2

Genes (11): GAD, GAD5, GAD3, GAD2, AT3G17720, GAD4, POP2, GLYR1, AT2G04137, AT5G63620, ALDH5F1

Identifier: PWY-4321
Pathway class: L-glutamate Degradation
References: PMID 12228455, 15003233, 15604684, 12859897, 12740438, 10517851, 12882961

Summary:
Supporting evidence for this pathway in Arabidopsis thaliana col: This pathway is on the list of Accept-If-Predicted Pathways (AIPP) generated for the COMET project, which includes pathways that are present widely throughout the plant kingdom. The AIPP list contains pathways that are automatically accepted if they are predicted for any plant species database. However, AIPP pathways are not automatically imported into databases if they are not predicted by the Pathologic program. Summary from MetaCyc: The plant pathway spans cytosol and mitochondria. It is composed of the cytosolic enzyme glutamate decarboxylase, the mitochondrial enzymes GABA-transaminase and succinic semialdehyde dehydrogenase. An alternative route of converting succinic semialdehyde is via the cytosolic enzyme gamma-hydroxybutyrate dehydrogenase. The role of the alternative product 4-hydroxybutyrate in plants is unclear. While mammals only have 2-oxoglutarate-dependent GABA-transaminase, both 2-oxoglutarate-dependent and pyruvate-dependent GABA-transaminase activities have been detected in crude plant extracts. The physiological roles and significance of this pathway include: 1) Assimilates carbons from glutamate to succinate which then enters the TCA cycle and thus functions as part of the mechanism plants use to maintain the carbon-nitrogen balance; 2) Protects plants from oxidative stress by providing the mitochondrial respiratory chain with NADH and succinate, generated in the succinic semialdehyde dehydrogenase reaction; 3) Glutamate decarboxylase (GAD) is activated by acidic pH, and that the reaction catalyzed by GAD removes protons suggesting the pathway may also regulate the cytosolic pH balance; 4) The intermediate metabolite gamma-aminobutyrate (GABA) is speculated to function as a nitrogen storage form, a deterrent of plant pathogen, an osmo-regulator, and a plant signal molecule involved in pollen tube growth. For a comprehensive review see[PMID 15003233].
